Ubiquinone biosynthesis in Chromohalobacter israelensis (strain ATCC BAA-138 / DSM 3043 / CIP 106854 / NCIMB 13768 / 1H11) (Chromohalobacter salexigens)

Class: Cofactor biosynthesis

Member: 3-demethoxyubiquinol 3-hydroxylase, gene coq7 (Csal_0912), UniProt Q1QZ39, EC 1.14.99.60
  a 5-methoxy-2-methyl-3-(all-trans-polyprenyl)benzene-1,4-diol + AH2 + O2 = a 3-demethylubiquinol + A + H2O [RHEA:50908]
  Cofactors: Fe cation
  Location: Cell membrane; Peripheral membrane protein
  Evidence for the pathway: by sequence model
Member: 4-hydroxybenzoate octaprenyltransferase, gene ubiA (Csal_3252), UniProt Q1QSG2, EC 2.5.1.39
  all-trans-octaprenyl diphosphate + 4-hydroxybenzoate = 4-hydroxy-3-(all-trans-octaprenyl)benzoate + diphosphate [RHEA:27782]
  Cofactors: Mg(2+)
  Location: Cell inner membrane; Multi-pass membrane protein
  Evidence for the pathway: by sequence model
Member: Probable chorismate pyruvate-lyase, gene ubiC (Csal_3251), UniProt Q1QSG3, EC 4.1.3.40
  chorismate = 4-hydroxybenzoate + pyruvate [RHEA:16505]
  Location: Cytoplasm
  Function: Removes the pyruvyl group from chorismate, with concomitant aromatization of the ring, to provide 4-hydroxybenzoate (4HB) for the ubiquinone pathway.
  Evidence for the pathway: by sequence model
Member: 3-octaprenyl-4-hydroxybenzoate carboxy-lyase, gene ubiD (Csal_0585), UniProt Q1R011, EC 4.1.1.98
  a 4-hydroxy-3-(all-trans-polyprenyl)benzoate + H(+) = a 2-(all-trans-polyprenyl)phenol + CO2 [RHEA:41680]
  Cofactors: prenylated FMN, Mn(2+)
  Location: Cell membrane; Peripheral membrane protein
  Function: Catalyzes the decarboxylation of 3-octaprenyl-4-hydroxy benzoate to 2-octaprenylphenol, an intermediate step in ubiquinone biosynthesis.
  Evidence for the pathway: by sequence model
